Atrnl1 (MGI:MGI:2147749)
Organism: Mus musculus
Type: Gene Ontology causal activity model

Annotated activities:
- Atrnl1 acts causally upstream of or within G protein-coupled receptor signaling pathway [physical interaction: PMID 14531729]
- Atrnl1 has protein binding; input Mc4r [physical interaction: PMID 14531729]